# (Gal)2 (GalNAc)1 (Glc)1 (Cer)1
KEGG glycan G06774

Properties:
Mass: 689.6 (Cer)
Composition: (Gal)2 (GalNAc)1 (Glc)1 (Cer)1

Cross-references:
CCSD
GlyTouCan: G28947UJ
JCGGDB: JCGG-STR024683
